Organism: Thermus thermophilus

Sub-pathway: prephenate from chorismate
Step 1 of 1: Chorismate mutase AroH, gene aroH, UniProt Q84FH6, EC 5.4.99.5
  chorismate => prephenate [RHEA:13897] PMID:14727008
  Regulation: Inhibited by 40% with 500 uM tyrosine, and a tyrosine concentration as high as 5 mM reduced activity to 5%.
  Location: Cytoplasm
  Function: Catalyzes the Claisen rearrangement of chorismate to prephenate. Probably involved in the aromatic amino acid biosynthesis.

Pathway: prephenate biosynthesis (metabolic intermediate biosynthesis) in Thermus thermophilus.
